Corpaine
KEGG compound C09393

## Properties
Formula: C20H19NO6
Exact mass: 369.1212
Mol weight: 369.37

## Classification
Phytochemical compounds > Alkaloids > Alkaloids derived from tyrosine > Isoquinoline alkaloids

## Cross-references
CAS: 31002-20-7
PubChem: 11584
ChEBI: 3889
KNApSAcK: C00001838
J-GLOBAL: J2.769.775E
